PDILT (Homo sapiens): relations recorded in Comparative Toxicogenomics Database
Gene-to-gene relations here were derived automatically, often by joining two papers through a shared chemical. They need not mean that one gene acts on the other.

PDILT is affected by Aflatoxin B2 alpha [PMID 30157460]; CGP 52608 [PMID 28238834]; benzo[a]pyrene [PMID 27901495]; valproic acid [PMID 29154799].
PDILT is in a complex with RORA.